Regulator: MAD2L1BP
Type: protein
Organism: Homo sapiens
Identifier: Q15013
Protein name: MAD2L1-binding protein

Targets:
- MAD2L1BP up-regulates the activity of TRIP13 by binding. PMID 25092294
- MAD2L1BP destabilizes MCC (complex) by binding. PMID 25092294